Curated chemical-gene interactions, Comparative Toxicogenomics Database
Organism: Mus musculus

The compound results in decreased expression of mRNA:
- Camk4, Creb1, Grin1, Grin2b, Ngf (PMID 23212306)
- Ifng, Il10, Il12b, Il2, Il4 (PMID 17499902)
- Acsm1, Ephx1, Nqo1 (PMID 17311802)
- Akt1, Fgf2, Mapk3 (PMID 35934178)
- mt-Co3, Rps5 (PMID 18214912)
- Foxp3, Tbx21 (PMID 36114367)

The compound results in increased expression of protein:
- Eno1, Hspa5, Lgals1, Mif (PMID 19647006)
- Il10, Il17a, Il4, Tgfb1 (PMID 36114367)
- Cebpa, Plin1, Pparg (PMID 33872936)
- Cd40, Cd86 (PMID 28119078)

The compound results in increased expression of mRNA:
- Gata3, Il10, Il17a, Il4, Rorc, Tgfb1 (PMID 36114367)
- Hmox1, Il6, Nos2, Ptgs2, Tnf (PMID 28119078)
- Fas, Lpl (PMID 33872936)

The compound affects the expression of protein:
- Ifng, Il10, Il12b, Il2, Il4 (PMID 17499902)

The compound results in decreased activity of protein:
- Ache (PMID 17239417)
- Bche (PMID 21767560)
- Ces1c (PMID 22209767)
- Faah (PMID 11350214)

The compound results in decreased expression of protein:
- Map1b, Nefh (PMID 17239417)
- Ifng (PMID 36114367)

The compound results in increased secretion of protein:
- Il6, Tnf (PMID 28119078)

The compound results in increased phosphorylation of protein:
- Mapk1, Mapk3 (PMID 28119078)

Interactions in context:
- [alachlor co-treated with Captan co-treated with the compound co-treated with Endosulfan co-treated with mancozeb co-treated with Maneb] affects the phosphorylation of AKT1 protein (PMID 19883720)
- [alachlor co-treated with Captan co-treated with the compound co-treated with Endosulfan co-treated with mancozeb co-treated with Maneb] results in decreased expression of AKT1 protein (PMID 19883720)
- [TLR4 protein mutant form results in increased susceptibility to the compound] which results in increased expression of BAX mRNA (PMID 22428454)
- [TLR4 protein mutant form results in increased susceptibility to the compound] which results in decreased expression of BDNF mRNA (PMID 22428454)
- [alachlor co-treated with Captan co-treated with the compound co-treated with Endosulfan co-treated with mancozeb co-treated with Maneb] results in increased expression of CCND1 protein (PMID 19883720)
- Fulvestrant inhibits the reaction [the compound results in increased expression of CEBPA protein] (PMID 33872936)
- the compound results in increased phosphorylation of and results in increased expression of CFL1 protein (PMID 19647006)
- Fulvestrant inhibits the reaction [the compound results in increased expression of FAS mRNA] (PMID 33872936)
- chrysin inhibits the reaction [the compound results in decreased expression of FOXP3 mRNA] (PMID 36114367)
- chrysin inhibits the reaction [the compound results in increased expression of GATA3 mRNA] (PMID 36114367)
- [alachlor co-treated with Captan co-treated with the compound co-treated with Endosulfan co-treated with mancozeb co-treated with Maneb] affects the phosphorylation of GSK3B protein (PMID 19883720)
- chrysin inhibits the reaction [the compound results in decreased expression of IFNG mRNA] (PMID 36114367)
- chrysin inhibits the reaction [the compound results in decreased expression of IFNG protein] (PMID 36114367)
- chrysin inhibits the reaction [the compound results in increased expression of IL10 mRNA] (PMID 36114367)
- chrysin inhibits the reaction [the compound results in increased expression of IL17A mRNA] (PMID 36114367)
- chrysin inhibits the reaction [the compound results in increased expression of IL4 mRNA] (PMID 36114367)
- 2-(2-amino-3-methoxyphenyl)-4H-1-benzopyran-4-one inhibits the reaction [the compound results in increased expression of IL6 mRNA] (PMID 28119078)
- 4-(4-fluorophenyl)-2-(4-hydroxyphenyl)-5-(4-pyridyl)imidazole inhibits the reaction [the compound results in increased expression of IL6 mRNA] (PMID 28119078)
- Fulvestrant inhibits the reaction [the compound results in increased expression of LPL mRNA] (PMID 33872936)
- [alachlor co-treated with Captan co-treated with the compound co-treated with Endosulfan co-treated with mancozeb co-treated with Maneb] results in increased expression of MYC protein (PMID 19883720)
- [the compound co-treated with NGF protein] results in decreased expression of SLC17A8 mRNA (PMID 20600679)
- [the compound co-treated with NGF protein] results in increased expression of SLC1A4 mRNA (PMID 20600679)
- [the compound co-treated with NGF protein] results in increased expression of SLC1A5 mRNA (PMID 20600679)
- [TLR4 protein mutant form results in increased susceptibility to the compound] which results in decreased expression of NGF mRNA (PMID 22428454)
- Fulvestrant inhibits the reaction [the compound results in increased expression of PLIN1 protein] (PMID 33872936)
- PON1 gene mutant form results in increased susceptibility to the compound (PMID 11022865)
- Fulvestrant inhibits the reaction [the compound results in increased expression of PPARG protein] (PMID 33872936)
- [alachlor co-treated with Captan co-treated with the compound co-treated with Endosulfan co-treated with mancozeb co-treated with Maneb] results in decreased expression of PTK2B protein modified form (PMID 19883720)
- chrysin inhibits the reaction [the compound results in increased expression of RORC mRNA] (PMID 36114367)
- chrysin inhibits the reaction [the compound results in decreased expression of TBX21 mRNA] (PMID 36114367)
- chrysin inhibits the reaction [the compound results in increased expression of TGFB1 mRNA] (PMID 36114367)
- TLR4 protein mutant form results in increased susceptibility to the compound (PMID 22428454)

Effects on cell and tissue processes:
- 1,3-bis(4-hydroxyphenyl)-4-methyl-5-(4-(2-piperidinylethoxy)phenol)-1H-pyrazole inhibits the reaction [the compound results in increased lipid droplet formation], in 3T3-L1 Cells, Adipocytes (PMID 33872936)
- the compound results in increased lipid droplet formation, in 3T3-L1 Cells, Adipocytes (PMID 33872936)
- Fulvestrant inhibits the reaction [the compound results in increased lipid droplet formation], in 3T3-L1 Cells, Adipocytes (PMID 33872936)
- [the compound results in increased lipopolysaccharide biosynthetic process] which results in increased abundance of Lipopolysaccharides, in Serum (PMID 28369659)
- the compound results in increased negative regulation of cell population proliferation, in Hippocampus, Neurons, Cell Line, Transformed (PMID 35934178)
- chrysin inhibits the reaction [the compound results in increased negative regulation of humoral immune response], in Blood (PMID 36114367)
- the compound results in increased negative regulation of humoral immune response, in Blood (PMID 36114367)
- the compound results in increased negative regulation of multicellular organism growth, in Body Regions (PMID 28369659)
- chrysin inhibits the reaction [the compound results in increased negative regulation of phagocytosis], in Blood (PMID 36114367)
- the compound results in increased negative regulation of phagocytosis, in Blood (PMID 36114367)
- chrysin inhibits the reaction [the compound results in increased negative regulation of type IV hypersensitivity], in Blood (PMID 36114367)
- the compound results in increased negative regulation of type IV hypersensitivity, in Blood (PMID 36114367)
- the compound results in decreased phagocytosis, in RAW 264.7 Cells (PMID 28119078)
- the compound results in decreased phagocytosis, in Bone Marrow, Macrophages (PMID 28119078)
- the compound results in increased positive regulation of apoptotic DNA fragmentation, in Hippocampus, Neurons, Cell Line, Transformed (PMID 35934178)
- the compound results in increased positive regulation of cytolysis, in Hippocampus, Neurons, Cell Line, Transformed (PMID 35934178)
- the compound results in increased reactive oxygen species biosynthetic process, in RAW 264.7 Cells (PMID 28119078)

Compound: Diazinon (MeSH D003976)
